HIV gp120 upregulates tonic inhibition through A5-containing GABAARs
HIV gp120 upregulates tonic inhibition through α5-containing GABAARs. Matthew V. Green, et al. Neuropharmacology. ;149:161-168. PMC6501829, F6

Inhibition of CXCR4 with AMD3100 prevents gp120-induced changes in GABAAR signaling. Because gp120IIIB binds to CXCR4 (; ) we propose that the signaling cascade starts with this receptor. While multiple cell types including neurons, astrocytes, and microglia express CXCR4, LME treatment to remove microglia prevented gp120-induced changes in GABAAR signaling in neurons. Thus, gp120 does not act directly on neurons to evoke the inhibitory current and microglia are necessary and upstream from the neuronal response. Additionally, because IL-1ra blocked the gp120-induced increase in tonic inhibition and microglia release IL-1β in response to gp120 (Lisi et al., 2011), we placed microglia upstream from the neuron. Finally, p38 signaling in neurons is necessary for the gp120-induced increases in tonic inhibition as shown by RapRp38 expression in neurons. P38 activation is a canonical downstream effector of the IL-1R (), consistent with IL1Rs on neurons mediating the response. P38 activation in other cell types may contribute to upstream steps in the pathways such as IL-1β release from microglia (), although these roles were not tested in this study. Activation of p38 increased α5-containing GABAARs on the neuronal cell surface without the need for protein synthesis; the final steps through which p38 regulates GABAAR trafficking are not known. Selective inhibitors are shown in red.

Possible Homo sapiens genes, matched automatically to the figure's text: CXCR4, IL1B, IL1R1
